Automatic matches of the figure's words to Homo sapiens gene names (unchecked): SOCS3, STAT3, PDK1, SIRT1

Caption: Proposed mechanism of hypoxic-conditioned secretome effects on liver regeneration. Liver regeneration is essentially achieved by the combination of two distinct factors: cell proliferation (increase in the number of hepatocytes) and hypertrophy (increase in the size of hepatocytes). Cell proliferation is mediated by the IL-6/STAT3 pathway, and hypertrophy is mediated by the PI3K/PDK/Akt pathway. We provide two independent mechanisms by which hypoxic-conditioned secretome improves liver regeneration. First, hypoxic-preconditioned secretome promotes liver cell proliferation by persistent and uninhibited expression of STAT3 in the liver which is caused by decreased expression of SOCS3. Second, hypoxic-preconditioned secretome promotes liver cell hypertrophy by upregulating Akt expression which is activated by higher expression of SIRT1. IL interleukin, PDK1 3-phosphoinositide-dependent protein kinase 1, PI3K phosphoinositide 3-kinase, STAT3 signal transducers and activators of transcription 3, SIRT1 sirtuin 1, SOCS3 suppressor of cytokine signaling 3
Paper: Determination of optimized oxygen partial pressure to maximize the liver regenerative potential of the secretome obtained from adipose-derived stem cells. Sang Chul Lee, et al. Stem Cell Res Ther. 2017;8:181. PMC5543744, F6
Pathway figure: Proposed mechanism of hypoxic-conditioned secretome effects on liver regeneration
